# Diprophylline, methoxyphenamine hydrochloride, noscapine and chlorpheniramine maleate
KEGG drug D04296
Also called: Asthma (TN)

[Properties]
  Component: Diprophylline, Methoxyphenamine hydrochloride, Noscapine, Chlorpheniramine maleate

[Efficacy]
  Antitussive

[Classification]
  Anatomical Therapeutic Chemical (ATC) classification > R RESPIRATORY SYSTEM > R03 DRUGS FOR OBSTRUCTIVE AIRWAY DISEASES > R03D OTHER SYSTEMIC DRUGS FOR OBSTRUCTIVE AIRWAY DISEASES > R03DA Xanthines > R03DA51 Diprophylline, combinations

[Comment]
  ATC code: R03DA51

[Cross-references]
  PubChem: 17398046
